Curated chemical-gene interactions, Comparative Toxicogenomics Database
Organism: Homo sapiens

The compound results in increased expression of protein:
- IL1RN, TNF (PMID 12045164)

Interactions in context:
- Aspirin inhibits the reaction [the compound results in increased expression of IL1RN protein] (PMID 12045164)
- Aspirin promotes the reaction [the compound results in increased expression of TNF protein] (PMID 12045164)

Compound: Salmonella Vaccines (MeSH D022562)
